Reaction: Quinolinate + H2O <=> 2-Amino-3-carboxymuconate semialdehyde
KEGG reaction R04293

Equation
Quinolinate + H2O <=> 2-Amino-3-carboxymuconate semialdehyde

Compounds
  H2O (C00001, H2O)
  Quinolinate (C03722, C7H5NO4)
  2-Amino-3-carboxymuconate semialdehyde (C04409, C7H7NO5)

Substrate-product pairs
  Quinolinate / 2-Amino-3-carboxymuconate semialdehyde (RC01120)

Pathways
  Tryptophan metabolism (map00380)
  Metabolic pathways (map01100)
  Biosynthesis of cofactors (map01240)

Modules
  NAD biosynthesis, tryptophan => quinolinate => NAD (M00912)

Comment
  non-enzymatic

Cross-references
  RHEA: 25150
